MNXR170305: reaction in the MetaNetX namespace

Reaction: a very long-chain fatty acyl-CoA (MNXM1089170) + diphosphate (MNXM11) + AMP (MNXM728294) = ATP (MNXM3) + CoA (MNXM727276) + a very long-chain fatty acid (MNXM88827)
Not balanced or not checked.
Compounds:
- a very long-chain fatty acyl-CoA (MNXM1089170; chebi:138261), C22H31N7O17P3S*, charge -4, SMILES [*]C(=O)SCCNC(=O)CCNC(=O)[C@H](O)C(C)(C)COP(=O)([O-])OP(=O)([O-])OC[C@H]1O[C@@H](N2C=NC3=C2N=CN=C3N)[C@H](O)[C@@H]1OP(=O)([O-])[O-]
- diphosphate (MNXM11; chebi:33019), HO7P2, charge -3, SMILES [H]OP(=O)([O-])OP(=O)([O-])[O-]
- AMP (MNXM728294; chebi:456215), C10H12N5O7P, charge -2, SMILES NC1=NC=NC2=C1N=CN2[C@@H]1O[C@H](COP(=O)([O-])[O-])[C@@H](O)[C@H]1O
- ATP (MNXM3; chebi:30616), C10H12N5O13P3, charge -4, SMILES NC1=NC=NC2=C1N=CN2[C@@H]1O[C@H](COP(=O)([O-])OP(=O)([O-])OP(=O)([O-])[O-])[C@@H](O)[C@H]1O
- CoA (MNXM727276; chebi:57287), C21H32N7O16P3S, charge -4, SMILES CC(C)(COP(=O)([O-])OP(=O)([O-])OC[C@H]1O[C@@H](N2C=NC3=C2N=CN=C3N)[C@H](O)[C@@H]1OP(=O)([O-])[O-])[C@@H](O)C(=O)NCCC(=O)NCCS
- a very long-chain fatty acid (MNXM88827; chebi:58950), CO2*, charge -1, SMILES [*]C(=O)[O-]

The same reaction in each source database:
- Rhea 54536: a very long-chain fatty acid + ATP + CoA = a very long-chain fatty acyl-CoA + AMP + diphosphate
